SNF1-activating kinase 1
KEGG ortholog K21157
Symbol: SAK1
EC: 2.7.11.1

Pathways
Autophagy - yeast (map04138)

Functional classification
KEGG Orthology (KO) > Brite Hierarchies > Protein families: metabolism > Protein kinases
Enzymes > 2. Transferases > 2.7  Transferring phosphorus-containing groups > 2.7.11  Protein-serine/threonine kinases > 2.7.11.1  non-specific serine/threonine protein kinase
Protein kinases > Serine/threonine kinases: Other > Other

Genes in model organisms
Saccharomyces cerevisiae (budding yeast): SAK1
Schizosaccharomyces pombe (fission yeast): ssp1

Cross-references
COG: COG0515

References
Nath N et al. Yeast Pak1 kinase associates with and activates Snf1. Mol Cell Biol 23:3909-17 (2003) doi:10.1128/MCB.23.11.3909-3917.2003
